Putrescine degradation in Streptomyces coelicolor (strain ATCC BAA-471 / A3(2) / M145)

Class: Amine and polyamine degradation

Member: Gamma-glutamylpolyamine synthetase GlnA2, gene glnA2 (SCO2241), UniProt Q9RDS6, EC 6.3.1.-
  putrescine + L-glutamate + ATP => gamma-L-glutamylputrescine + ADP + phosphate + H(+) [RHEA:13633] PMID:35409114
  spermine + L-glutamate + ATP => gamma-L-glutamylspermine + ADP + phosphate + H(+) [RHEA:73895] PMID:35409114
  spermidine + L-glutamate + ATP => gamma-L-glutamylspermidine + ADP + phosphate + H(+) [RHEA:73891] PMID:35409114
  cadaverine + L-glutamate + ATP => gamma-L-glutamylcadaverine + ADP + phosphate + H(+) [RHEA:73899] PMID:35409114
  Cofactors: Mg(2+)
  Regulation: No effect on activity with glutamine synthetase (GS) inhibitor methionine sulfoximine (MSO).
  Evidence for the pathway: experimental (PMID:35409114)
Member: Gamma-glutamylpolyamine synthetase GlnA3, gene glnA3 (SCO6962), UniProt Q9KZC7, EC 6.3.1.-
  spermine + L-glutamate + ATP => gamma-L-glutamylspermine + ADP + phosphate + H(+) [RHEA:73895] PMID:35409114
  spermidine + L-glutamate + ATP => gamma-L-glutamylspermidine + ADP + phosphate + H(+) [RHEA:73891] PMID:35409114
  putrescine + L-glutamate + ATP => gamma-L-glutamylputrescine + ADP + phosphate + H(+) [RHEA:13633] PMID:28487688, PMID:35409114
  cadaverine + L-glutamate + ATP => gamma-L-glutamylcadaverine + ADP + phosphate + H(+) [RHEA:73899] PMID:35409114
  Cofactors: Mg(2+)
  Function: Involved in the catabolism of polyamines. Catalyzes the ATP-dependent gamma-glutamylation of polyamines. Substrates include putrescine, cadaverine, spermidine and spermine, with a preference for long-chain polyamines spermidine and spermine (PubMed:28487688, PubMed:35409114). Is not able to compensate for the loss of glutamine synthetases (GSs) (PubMed:28487688). No complementation of the L-glutamine auxotrophy of an E.coli glnA mutant (PubMed:16932908). Involved in morphological differentiation and in the production of secondary metabolites (PubMed:28487688). Together with GlnA2, enables survival of S.coelicolor under exposure to high local environmental polyamine concentrations, which is toxic to the cells (PubMed:35409114).
  Evidence for the pathway: experimental (PMID:28487688, PMID:35409114)
